L-methionine biosynthesis via salvage pathway in Salmonella paratyphi B (strain ATCC BAA-1250 / SPB7)

Class: Amino-acid biosynthesis

Sub-pathway: S-methyl-5-thio-alpha-D-ribose 1-phosphate from S-methyl-5'-thioadenosine (hydrolase route)
Step 1 of 2: 5'-methylthioadenosine/S-adenosylhomocysteine nucleosidase, gene mtnN (SPAB_00265), UniProt A9N0Q5, EC 3.2.2.9
  S-adenosyl-L-homocysteine + H2O = S-(5-deoxy-D-ribos-5-yl)-L-homocysteine + adenine [RHEA:17805]
  S-methyl-5'-thioadenosine + H2O = 5-(methylsulfanyl)-D-ribose + adenine [RHEA:13617]
  5'-deoxyadenosine + H2O => 5-deoxy-D-ribose + adenine [RHEA:29859]
  Evidence for the pathway: by sequence model
